Bphy_4590 regulon
Burkholderia phymatum STM815, RegPrecise 3

Biological process: Sugar utilization
Regulator family: LacI
Regulator locus tag: Bphy_4590
Regulog: Bphy_4590 - Burkholderia
Regulator type: Transcription factor
Regulation mode: repressor
Size: 4 genes in 2 operons
Method: comparative genomics reconstruction; positions are relative to the first gene's start codon

Regulated operons:
- Bphy_4591-Bphy_4592-COG0329. Site: AGATGTAAGCGCTAACATTA at -134 (score 6.4). Genes: Bphy_4591: Predicted sugar kinase; Bphy_4592: Predicted sugar transporter; COG0329 (Bphy_4593): predited dihydrodipicolinate synthase/N-acetylneuraminate lyase family protein.
- Bphy_4590. Site: CCGTGTTAGCGCTTACATTT at -218 (score 6.2). Genes: Bphy_4590: Predicted transcriptional regulator, LacI family.
